BioModels MODEL2205250001: Chedere2022 - NAD Biosynthesis in Human Liver

Publication: doi:10.3389/fonc.2022.954512

This SBML (L2V4) file is a well-annotated ODE-based model created to capture NAD biosynthesis in the human liver. This model contains 26 reactions with 29 genes, 31 metabolites and 138 parameters.

Compartments: default (size 1)

Species
- L_tryptophan: initial 16; fixed; CHEBI:16828; KEGG C00078
- L_formyl_kyneurenine: symbol L_formyl_kyn; initial 0; KEGG C02700; ChEBI:30249
- O2: initial 1000; fixed; CHEBI:15379; KEGG C00007
- Hydroxykynurenine: symbol Hydroxyurenine; initial 0; CHEBI:17380; KEGG C03227
- NADPH: initial 400; fixed; CHEBI:16474; KEGG C00005
- Hydroxyanthranilate: initial 0; KEGG C00632; CHEBI:36559
- Quinolinate: initial 0; CHEBI:16675; KEGG C03722
- NaMN: initial 0; KEGG C01185; CHEBI:15763
- PRPP: initial 1000; fixed; CHEBI:17111; KEGG C00119
- PPi: initial 1; fixed; KEGG C00013; CHEBI:18361
- NaAD: initial 0; KEGG C00857; CHEBI:18304
- NAD: initial 0; KEGG C00003; CHEBI:15846
- NMN: initial 0; CHEBI:16171; KEGG C00455
- ATP: initial 1000; fixed; KEGG C00002; CHEBI:15422
- NH3: initial 100; fixed; KEGG C00014; CHEBI:16134
- Glutamine: initial 600; fixed; KEGG C00064; CHEBI:18050
- NADP: initial 0; KEGG C00006; CHEBI:18009
- Nam: initial 0; CHEBI:17154; KEGG C00153
- ADPribose: initial 0; CHEBI:16960; KEGG C00301
- ADPriboseP: initial 0; KEGG C20742
- L_kyneurenine: initial 0; CHEBI:16946; KEGG C00328
- Arginine_protein: initial 1000; fixed; CHEBI:16467; KEGG C00062
- NR: initial 0; CHEBI:15927; KEGG C03150
- P: initial 1000; fixed; KEGG C00009; CHEBI:18367
- R1P: initial 50; fixed; KEGG C00620; CHEBI:16300
- Na: initial 10; fixed; CHEBI:32544; KEGG C00253
- NAD_sink: symbol s27; initial 10; fixed
- NADP_sink: symbol s28; initial 10; fixed
- PPi_sink: symbol s29; initial 10; fixed
- ADPriboseP_sink: symbol s30; initial 10; fixed
- ADPribose_sink: symbol s31; initial 10; fixed

Reactions
1. J1_TDO: L_tryptophan + O2 => L_formyl_kyneurenine
   rate = default * Function_for_J1_TDO(F1, J1_Et_TDO, J1_K_O2, J1_K_TDO, J1_Kcat_TDO, L_tryptophan, O2, default)
   with F1 = 1, J1_K_O2 = 42, J1_K_TDO = 222
   KEGG R00678, PMID 18370401
2. J2_AFMID: L_formyl_kyneurenine => L_kyneurenine
   rate = default * Function_for_J2_AFMID(F2, J2_Et_AFMID, J2_K_AFMID, J2_Kcat_AFMID, L_formyl_kyn, default)
   with F2 = 1, J2_K_AFMID = 50
   KEGG R01959, PMID 15866519, PMID 4190298
3. J3_KMO: L_kyneurenine + NADPH + O2 => Hydroxykynurenine
   rate = default * Function_for_J3_KMO(F3, J3_Et_KMO, J3_Kcat_KMO, K3_Kyn, K3_NADPH, K3_O2, L_kyneurenine, NADPH, O2, default)
   with F3 = 1, K3_Kyn = 100, K3_NADPH = 153, K3_O2 = 71
   KEGG R01960, PMID 10672018
4. J4_KYNU: Hydroxykynurenine => Hydroxyanthranilate
   modifier: L_kyneurenine (lowers the rate)
   rate = default * Function_for_J4_KYNU(F4, Hydroxyurenine, J4_Et_KYNU, J4_Kcat_KYNU, J4_k_KYNU, J_KYNU_ki, L_kyneurenine, default)
   with F4 = 1, J4_k_KYNU = 3, J_KYNU_ki = 20
   KEGG R02668, PMID 11985583
5. J5_3HAO: Hydroxyanthranilate + O2 => Quinolinate
   modifier: Quinolinate
   rate = default * Function_for_J5_3HAO(F5, Hydroxyanthranilate, J5_Et_3HAO, J5_Kcat_3HAO, K5_HAO, K5_HAO_O2, Ki_QA_5, O2, Quinolinate, default)
   with F5 = 1, K5_HAO = 16, K5_HAO_O2 = 615, Ki_QA_5 = 1800
   KEGG R04293, KEGG R02665, PMID 12672479
6. J6_QaPRT: Quinolinate + PRPP => NaMN + PPi
   rate = default * Function_for_J6_QaPRT(F6, J6_Et_QaPRT, J6_K_PRPP, J6_K_QA, J6_Kcat_QaPRT, PRPP, Quinolinate, default)
   with F6 = 1, J6_K_PRPP = 23.2, J6_K_QA = 21.6
   KEGG R03348, PMID 17868694, PMID 11876660
7. J7_NMNAT_A: NaMN + ATP => NaAD + PPi
   rate = default * Function_for_J7_V_NMNAT_A(ATP, F7, J7_Et_NMNAT_A, J7_Kcat_NMNAT_A, K7_ATP, K7_NaMN, Ki7_NaAD, Ki7_PPi, NaAD, NaMN, PPi, default)
   with F7 = 1, K7_ATP = 58.5, K7_NaMN = 67.7, Ki7_NaAD = 502.5, Ki7_PPi = 390.4
   KEGG R03005, PMID 17402747
8. J8_NMNAT_B: NMN + ATP => NAD + PPi
   rate = default * Function_for_J8_NMNAT_B(ATP, F8, J8_Et_NMNAT_B, J8_Kcat_NMNAT_B, K8_ATP, K8_NMN, Ki8_NAD, Ki8_PPi, NAD, NMN, PPi, default)
   with F8 = 1, K8_ATP = 58.5, K8_NMN = 22.3, Ki8_NAD = 418, Ki8_PPi = 390.4
   KEGG R03005, PMID 17402747
9. J9_NADSYN1_Gln: ATP + Glutamine + NaAD => NAD
   rate = default * Function_for_J9_NADSYN1_Gln(ATP, F9, Glutamine, J9_Et_NADSYN1_Gln, J9_Kcat_NADSYN1_Gln, K9_ATP, K9_Gln, K9_NaAD, NaAD, default)
   with F9 = 1, K9_ATP = 89, K9_Gln = 1440, K9_NaAD = 490
   KEGG R00257, PMID 12547821
10. J10_NADSYN1_NH3: NaAD + ATP + NH3 => NAD
   rate = default * Function_for_J10_NADSYN1_NH3(ATP, F10, J10_Et_NADSYN1_NH3, J10_Kcat_NADSYN1_NH3, K_10_ATP, K_10_NH3, K_10_NaAD, NH3, NaAD, default)
   with F10 = 1, K_10_ATP = 89, K_10_NH3 = 13000, K_10_NaAD = 490
   KEGG R00189, PMID 12547821
11. J11_NADK: ATP + NAD => NADP
   rate = default * Function_for_J11_NADK(ATP, F11, J11_Et_NADK, J11_Kcat_NADK, K11_ATP, K11_NAD, NAD, default)
   with F11 = 1, K11_ATP = 3300, K11_NAD = 540
   KEGG R00104, PMID 11594753
12. J12_NADG: NAD => Nam + ADPribose
   modifier: Nam
   rate = default * Function_for_J12_NADG(F12, J12_Et_NADG, J12_Kcat_NADG, K12_NAD, Ki_Nam, NAD, Nam, default)
   with F12 = 1, K12_NAD = 60, Ki_Nam = 920
   KEGG R00102, PMID 222585
13. J13_NADPN: NADP => Nam + ADPriboseP
   modifier: Nam
   rate = default * Function_for_J13_NADPN(F13, J13_Et_NADPN, J13_Kcat_NADPN, K13_NADP, Ki_Nam, NADP, Nam, default)
   with F13 = 1, K13_NADP = 24, Ki_Nam = 920
   KEGG R10631, PMID 222585
14. J14_PARP: NAD => Nam
   modifier: Nam
   rate = default * Function_for_J14_PARP(F14, J14_Et_PARP, J14_Kcat_PARP, K14_NAD, Ki14_Nam, NAD, Nam, default)
   with F14 = 1, K14_NAD = 20, Ki14_Nam = 31
   KEGG R04176, PMID 2538435, PMID 12939142, PMID 1530940
15. J15_ARTD: NAD + Arginine_protein => Nam
   modifier: Nam
   rate = default * Function_for_J15_ARTD(Arginine_protein, F15, J15_Et_ARTD, J15_Kcat_ARTD, K15_Arg, K15_NAD, Ki_15_Nam, NAD, Nam, default)
   with F15 = 1, K15_Arg = 3000, K15_NAD = 36, Ki_15_Nam = 370
   KEGG R00555, KEGG R10634, PMID 6436644, PMID 3935159
16. J16_NUDT12: NAD => NMN
   modifier: NADPH (lowers the rate)
   rate = default * Function_for_J16_NUDT12(F16, J16_Et_NUDT12, J16_Kcat_NUDT12, K16_NAD, Ki_16_NADPH, NAD, NADPH, default)
   with F16 = 1, K16_NAD = 190, Ki_16_NADPH = 16
   KEGG R00103, PMID 11594753
17. J17_NAMPT: Nam + PRPP => NMN
   modifier: NAD (lowers the rate)
   rate = default * Function_for_J17_NAMPT(F17, J17_Et_NAPRT, J17_Kcat_NAPRT, K17_Nam, K17_PRPP, Ki17_NAD, NAD, Nam, PRPP, default)
   with F17 = 0.1, K17_Nam = 0.005, K17_PRPP = 0.63, Ki17_NAD = 2.1
   KEGG R01271, PMID 18823127
18. J18_NT5E: NMN => P + NR
   modifier: ATP (lowers the rate)
   rate = default * Function_for_J18_NT5E(ATP, F18, J18_Et_NT5E, J18_Kcat_NT5E, K_18_NMN, Ki18_ATP, NMN, default)
   with F18 = 1, K_18_NMN = 4900, Ki18_ATP = 120
   KEGG R02323, PMID 3034159
19. J19_NRP: NR + P => Nam + R1P
   rate = default * Function_for_J19_NRP(F19, J19_Et_NRP, J19_K_NR, J19_K_P, J19_Kcat_NRP, NR, P, default)
   with F19 = 1, J19_K_NR = 3000, J19_K_P = 100
   KEGG R02294, PMID 3034159
20. J20_NRK: NR + ATP => NMN
   rate = default * Function_for_J20_NRK(ATP, F20, J20_Et_NRK, J20_K_ATP, J20_K_NR, J20_Kcat_NRK, NR, default)
   with F20 = 1, J20_K_ATP = 330, J20_K_NR = 5
   KEGG R02324, PMID 24171775
21. J22_NAPRT: Na + PRPP => NaMN + PPi
   modifier: P
   rate = default * Function_for_J22_NAPRT(F22, J22_Et_NAPRT, J22_K_Na, J22_K_PRPP, J22_Kcat_NAPRT, Na, PRPP, default)
   with F22 = 1, J22_K_Na = 27.3, J22_K_PRPP = 38.2
   KEGG R01724, PMID 21742010
22. NAD_Sink: NAD => NAD_sink
   rate = default * Function_for_NAD_sink(NAD)
23. NADP_Sink: NADP => NADP_sink
   rate = default * Function_for_NADP_sink(NADP)
24. PPi_Sink: PPi => PPi_sink
   rate = default * Function_for_PPi_sink(PPi)
25. ADPriboseP_Sink: ADPriboseP => ADPriboseP_sink
   rate = default * Function_for_ADPriboseP_sink(ADPriboseP)
26. ADPribose_Sink: ADPribose => ADPribose_sink
   rate = default * Function_for_ADPribose_sink(ADPribose)

Functions
- Function_for_J1_TDO(F1, J1_Et_TDO, J1_K_O2, J1_K_TDO, J1_Kcat_TDO, L_tryptophan, O2, default) = F1 * J1_Kcat_TDO * J1_Et_TDO * L_tryptophan * O2 * default / (L_tryptophan * default * O2 * default + J1_K_TDO * J1_K_O2 + L_tryptophan * default * J1_K_O2 + O2 * default * J1_K_TDO)
- Function_for_J2_AFMID(F2, J2_Et_AFMID, J2_K_AFMID, J2_Kcat_AFMID, L_formyl_kyn, default) = F2 * J2_Kcat_AFMID * J2_Et_AFMID * L_formyl_kyn / (L_formyl_kyn + J2_K_AFMID) / default
- Function_for_J3_KMO(F3, J3_Et_KMO, J3_Kcat_KMO, K3_Kyn, K3_NADPH, K3_O2, L_kyneurenine, NADPH, O2, default) = F3 * J3_Kcat_KMO * J3_Et_KMO * L_kyneurenine * NADPH * O2 * default / (K3_Kyn * K3_NADPH * K3_O2) / (1 + L_kyneurenine / K3_Kyn + NADPH * default / K3_NADPH + O2 * default / K3_O2 + L_kyneurenine * NADPH * default * O2 * default / (K3_Kyn * K3_NADPH * K3_O2))
- Function_for_J4_KYNU(F4, Hydroxyurenine, J4_Et_KYNU, J4_Kcat_KYNU, J4_k_KYNU, J_KYNU_ki, L_kyneurenine, default) = F4 * J4_Kcat_KYNU * J4_Et_KYNU * Hydroxyurenine / (J4_k_KYNU * (1 + L_kyneurenine / J_KYNU_ki) + Hydroxyurenine) / default
- Function_for_J5_3HAO(F5, Hydroxyanthranilate, J5_Et_3HAO, J5_Kcat_3HAO, K5_HAO, K5_HAO_O2, Ki_QA_5, O2, Quinolinate, default) = F5 * J5_Kcat_3HAO * J5_Et_3HAO * O2 / (1 / K5_HAO_O2 + O2 * default) * Hydroxyanthranilate / (1 / K5_HAO * (1 + Quinolinate * default / Ki_QA_5) + Hydroxyanthranilate)
- Function_for_J6_QaPRT(F6, J6_Et_QaPRT, J6_K_PRPP, J6_K_QA, J6_Kcat_QaPRT, PRPP, Quinolinate, default) = F6 * J6_Kcat_QaPRT * J6_Et_QaPRT * Quinolinate * PRPP * default / (Quinolinate * default * PRPP * default + J6_K_QA * J6_K_PRPP + Quinolinate * default * J6_K_PRPP + PRPP * default * J6_K_QA)
- Function_for_J7_V_NMNAT_A(ATP, F7, J7_Et_NMNAT_A, J7_Kcat_NMNAT_A, K7_ATP, K7_NaMN, Ki7_NaAD, Ki7_PPi, NaAD, NaMN, PPi, default) = F7 * J7_Kcat_NMNAT_A * J7_Et_NMNAT_A * NaMN * ATP / (K7_NaMN * K7_ATP) / (1 + NaMN / K7_NaMN + ATP * default / K7_ATP + NaAD * default / Ki7_NaAD + PPi * default / Ki7_PPi)
- Function_for_J8_NMNAT_B(ATP, F8, J8_Et_NMNAT_B, J8_Kcat_NMNAT_B, K8_ATP, K8_NMN, Ki8_NAD, Ki8_PPi, NAD, NMN, PPi, default) = F8 * J8_Kcat_NMNAT_B * J8_Et_NMNAT_B * NMN * ATP / (K8_NMN * K8_ATP) / (1 + NMN / K8_NMN + ATP * default / K8_ATP + NAD * default / Ki8_NAD + PPi * default / Ki8_PPi)
- Function_for_J9_NADSYN1_Gln(ATP, F9, Glutamine, J9_Et_NADSYN1_Gln, J9_Kcat_NADSYN1_Gln, K9_ATP, K9_Gln, K9_NaAD, NaAD, default) = F9 * J9_Kcat_NADSYN1_Gln * J9_Et_NADSYN1_Gln * ATP * Glutamine * default * NaAD * default / (K9_ATP * K9_Gln * K9_NaAD) / (1 + ATP * default / K9_ATP + Glutamine * default / K9_Gln + NaAD * default / K9_NaAD + ATP * default * Glutamine * default * NaAD * default / (K9_ATP * K9_Gln * K9_NaAD))
- Function_for_J10_NADSYN1_NH3(ATP, F10, J10_Et_NADSYN1_NH3, J10_Kcat_NADSYN1_NH3, K_10_ATP, K_10_NH3, K_10_NaAD, NH3, NaAD, default) = F10 * J10_Kcat_NADSYN1_NH3 * J10_Et_NADSYN1_NH3 * ATP * NaAD * default * NH3 * default / (K_10_ATP * K_10_NaAD * K_10_NH3) / (1 + ATP * default / K_10_ATP + NH3 * default / K_10_NH3 + NaAD * default / K_10_NaAD + ATP * default * NH3 * default * NaAD * default / (K_10_ATP * K_10_NH3 * K_10_NaAD))
- Function_for_J11_NADK(ATP, F11, J11_Et_NADK, J11_Kcat_NADK, K11_ATP, K11_NAD, NAD, default) = F11 * J11_Kcat_NADK * J11_Et_NADK * NAD * ATP * default / (K11_ATP * K11_NAD + NAD * default * K11_ATP + ATP * default * K11_NAD + NAD * default * ATP * default)
- Function_for_J12_NADG(F12, J12_Et_NADG, J12_Kcat_NADG, K12_NAD, Ki_Nam, NAD, Nam, default) = F12 * J12_Kcat_NADG * J12_Et_NADG * NAD / (K12_NAD * (1 + Nam / Ki_Nam) + NAD * default)
- Function_for_J13_NADPN(F13, J13_Et_NADPN, J13_Kcat_NADPN, K13_NADP, Ki_Nam, NADP, Nam, default) = F13 * J13_Kcat_NADPN * J13_Et_NADPN * NADP / (K13_NADP * (1 + Nam / Ki_Nam) + NADP * default)
- Function_for_J14_PARP(F14, J14_Et_PARP, J14_Kcat_PARP, K14_NAD, Ki14_Nam, NAD, Nam, default) = F14 * J14_Kcat_PARP * J14_Et_PARP * NAD / (K14_NAD * (1 + Nam / Ki14_Nam) + NAD * default)
- Function_for_J15_ARTD(Arginine_protein, F15, J15_Et_ARTD, J15_Kcat_ARTD, K15_Arg, K15_NAD, Ki_15_Nam, NAD, Nam, default) = F15 * J15_Kcat_ARTD * J15_Et_ARTD * Arginine_protein / (1 / K15_Arg + Arginine_protein * default) * NAD * default / (1 / K15_NAD * (1 + Nam / Ki_15_Nam) + NAD * default)
- Function_for_J16_NUDT12(F16, J16_Et_NUDT12, J16_Kcat_NUDT12, K16_NAD, Ki_16_NADPH, NAD, NADPH, default) = F16 * J16_Kcat_NUDT12 * J16_Et_NUDT12 * NAD / (K16_NAD * (1 + NADPH * default / Ki_16_NADPH) + NAD * default)
- Function_for_J17_NAMPT(F17, J17_Et_NAPRT, J17_Kcat_NAPRT, K17_Nam, K17_PRPP, Ki17_NAD, NAD, Nam, PRPP, default) = F17 * J17_Kcat_NAPRT * J17_Et_NAPRT * Nam * PRPP / (K17_Nam * K17_PRPP) / (1 + Nam / K17_Nam + PRPP * default / K17_PRPP + NAD * default / Ki17_NAD)
- Function_for_J18_NT5E(ATP, F18, J18_Et_NT5E, J18_Kcat_NT5E, K_18_NMN, Ki18_ATP, NMN, default) = F18 * J18_Kcat_NT5E * J18_Et_NT5E * NMN / (K_18_NMN * (1 + ATP * default / Ki18_ATP) + NMN) / default
- Function_for_J19_NRP(F19, J19_Et_NRP, J19_K_NR, J19_K_P, J19_Kcat_NRP, NR, P, default) = F19 * J19_Kcat_NRP * J19_Et_NRP * NR * P / (P * default * NR + J19_K_NR * J19_K_P + NR * J19_K_P + P * default * J19_K_NR)
- Function_for_J20_NRK(ATP, F20, J20_Et_NRK, J20_K_ATP, J20_K_NR, J20_Kcat_NRK, NR, default) = F20 * J20_Kcat_NRK * J20_Et_NRK * NR * ATP / (NR * ATP * default + J20_K_NR * J20_K_ATP + NR * J20_K_ATP + ATP * default * J20_K_NR)
- Function_for_J22_NAPRT(F22, J22_Et_NAPRT, J22_K_Na, J22_K_PRPP, J22_Kcat_NAPRT, Na, PRPP, default) = F22 * J22_Kcat_NAPRT * J22_Et_NAPRT * Na * PRPP * default / (PRPP * default * Na * default + J22_K_Na * J22_K_PRPP + Na * default * J22_K_PRPP + PRPP * default * J22_K_Na)
- Function_for_NAD_sink(NAD) = 1e-06 * NAD
- Function_for_NADP_sink(NADP) = 0.001 * NADP
- Function_for_PPi_sink(PPi) = 0.001 * PPi
- Function_for_ADPriboseP_sink(ADPriboseP) = 0.001 * ADPriboseP
- Function_for_ADPribose_sink(ADPribose) = 0.001 * ADPribose

Parameters
J9_Kcat_NADSYN1_Gln = 7.985 1/s; J9_Et_NADSYN1_Gln = 0.0118319 umol; J10_Kcat_NADSYN1_NH3 = 7.985 1/s; J10_Et_NADSYN1_NH3 = 0.0118319 umol; J1_Kcat_TDO = 1.4 1/s; J1_Et_TDO = 0.0210277 umol; J2_Kcat_AFMID = 0.008855 1/s; J2_Et_AFMID = 0.389688 umol; J3_Kcat_KMO = 2.2 1/s; J3_Et_KMO = 0.451421 umol; J4_Kcat_KYNU = 0.1435 1/s; J4_Et_KYNU = 0.310593 umol
J5_Kcat_3HAO = 64 1/s; J5_Et_3HAO = 3.06349 umol; J6_Kcat_QaPRT = 0.2555 1/s; J6_Et_QaPRT = 0.252719 umol; J7_Kcat_NMNAT_A = 42.9 1/s; J7_Et_NMNAT_A = 0.0211242 umol; J8_Kcat_NMNAT_B = 53.85 1/s; J8_Et_NMNAT_B = 0.0211242 umol; J11_Kcat_NADK = 21.93 1/s; J11_Et_NADK = 0.00320239 umol; J12_Kcat_NADG = 4.85e-07 1/s; J12_Et_NADG = 0.0405121 umol
J13_Kcat_NADPN = 1.11e-07 1/s; J13_Et_NADPN = 0.0150088 umol; J14_Kcat_PARP = 50.367 1/s; J14_Et_PARP = 0.490004 umol; J15_Kcat_ARTD = 294.755 1/s; J15_Et_ARTD = 0.0170537 umol; J16_Kcat_NUDT12 = 10.5 1/s; J16_Et_NUDT12 = 0.0435988 umol; J17_Kcat_NAPRT (J17_Kcat_NAMPT) = 0.0077 1/s; J17_Et_NAPRT (J17_Et_NAMPT) = 1.22115 umol; J18_Kcat_NT5E = 8e-10 1/s; J18_Et_NT5E = 0.0369432 umol
J19_Kcat_NRP = 8e-10 1/s; J19_Et_NRP = 0.558169 umol; J20_Kcat_NRK = 0.581 1/s; J20_Et_NRK = 0.0906701 umol; J21_Kcat_Namase = 1.3e-11 1/s; J21_Et_Namase = 0.389688 umol; J22_Kcat_NAPRT = 0.25 1/s; J22_Et_NAPRT = 0.549808 umol